MNXR183531: reaction in the MetaNetX namespace

Reaction: O2 + a (2E,5S,6S,7R,8R)-5,6,7-trihydroxy-9-{3-[(2S,3S)-3-hydroxybutan-2-yl]oxiran-2-yl}-3,8-dimethylnon-2-enoyl-[acp] = a (2E)-3-methyl-4-[(2S,3R,4S,5R)-3,4,5-trihydroxy-5-({3-[(2S,3S)-3-hydroxybutan-2-yl]oxiran-2-yl}methyl)oxan-2-yl]but-2-enoyl-[acp] + H2O
Mass and charge balanced.
Compounds:
- O2 (MNXM735438; chebi:15379), O2, charge 0, SMILES O=O
- a (2E,5S,6S,7R,8R)-5,6,7-trihydroxy-9-{3-[(2S,3S)-3-hydroxybutan-2-yl]oxiran-2-yl}-3,8-dimethylnon-2-enoyl-[acp] (MNXM743937; metacycM:MmpE-Product), C31H53N3O14PS*2, charge -1, SMILES [*]N[C@@H](COP(=O)([O-])OCC(C)(C)[C@@H](O)C(=O)NCCC(=O)NCCSC(=O)/C=C(\C)C[C@H](O)[C@H](O)[C@H](O)[C@H](C)CC1OC1[C@@H](C)[C@H](C)O)C([*])=O
- a (2E)-3-methyl-4-[(2S,3R,4S,5R)-3,4,5-trihydroxy-5-({3-[(2S,3S)-3-hydroxybutan-2-yl]oxiran-2-yl}methyl)oxan-2-yl]but-2-enoyl-[acp] (MNXM743944; metacycM:MupW-Product), C31H51N3O15PS*2, charge -1, SMILES [*]N[C@@H](COP(=O)([O-])OCC(C)(C)[C@@H](O)C(=O)NCCC(=O)NCCSC(=O)/C=C(\C)C[C@@H]1OC[C@](O)(CC2OC2[C@@H](C)[C@H](C)O)[C@@H](O)[C@H]1O)C([*])=O
- H2O (WATER; mnx:WATER), H2O, charge 0, SMILES [H]O[H]
EC numbers: 1.13.12.-; 1.13.12.M4

The same reaction in each source database:
- MetaCyc RXN-19859: a (2E,5S,6S,7R,8R)-5,6,7-trihydroxy-9-{3-[(2S,3S)-3-hydroxybutan-2-yl]oxiran-2-yl}-3,8-dimethylnon-2-enoyl-[acp] + dioxygen => a (2E)-3-methyl-4-[(2S,3R,4S,5R)-3,4,5-trihydroxy-5-({3-[(2S,3S)-3-hydroxybutan-2-yl]oxiran-2-yl}methyl)oxan-2-yl]but-2-enoyl-[acp] + H2O
- ModelSEED rxn40533: O2 + MmpE-Product = H2O + MupW-Product
